A biochemical reaction

Equation
N-Acetylmuramate + ATP <=> N-Acetylmuramic acid alpha-1-phosphate + ADP

Compounds
ATP (C00002, C10H16N5O13P3)
ADP (C00008, C10H15N5O10P2)
N-Acetylmuramate (C02713, C11H19NO8)
N-Acetylmuramic acid alpha-1-phosphate (C21027, C11H20NO11P)

Substrate-product pairs
ATP / ADP (RC00002)
N-Acetylmuramate / N-Acetylmuramic acid alpha-1-phosphate (RC00078)

Pathways
Amino sugar and nucleotide sugar metabolism (map00520)
Metabolic pathways (map01100)
Biosynthesis of nucleotide sugars (map01250)

Modules
UDP-MurNAc biosynthesis, anhMurNAc => UDP-MurNAc (M00996)

Name of this reaction: ATP:N-acetyl-D-muramate 1-phosphotransferase
KEGG reaction R11024

Enzymes
N-acetylmuramate 1-kinase (EC 2.7.1.221)

Orthologs
N-acetylmuramate 1-kinase (amgK, K07102)

Comment
MurNAc kinase

Cross-references
RHEA: 53723
